Phospholipase A-2-activating protein (gene PLAA, UniProt Q9Y263, HMDBP13752); also called PLA2P, PLAP

Organism: Homo sapiens
Specific function: Plays a role in protein ubiquitination, sorting and degradation through its association with VCP (PubMed:27753622). Involved in ubiquitin-mediated membrane proteins trafficking to late endosomes in an ESCRT-dependent manner, and hence plays a role in synaptic vesicle recycling (By similarity). May play a role in macroautophagy, regulating for instance the clearance of damaged lysosomes (PubMed:27753622). Plays a role in cerebellar Purkinje cell development (By similarity). Positively regulates cytosolic and calcium-independent phospholipase A2 activities in a tumor necrosis factor alpha (TNF-alpha)- or lipopolysaccharide (LPS)-dependent manner, and hence prostaglandin E2 biosynthesis (PubMed:18291623, PubMed:28007986).
Domains: WD40 (PF00400), PFU (PF09070), PUL (PF08324)

Associated metabolites
Lipopolysaccharide

Pathways
Protein processing in endoplasmic reticulum (map04141)

Gene Ontology
Biological process: positive regulation of neuron migration; negative regulation of protein K63-linked ubiquitination; macroautophagy; positive regulation of dendrite extension; proteasomal ubiquitin-dependent protein catabolic process; positive regulation of phospholipase A2 activity; positive regulation of synaptic vesicle recycling; ubiquitin recycling; ubiquitin-dependent protein catabolic process via the multivesicular body sorting pathway; signal transduction; nervous system development; cellular response to lipopolysaccharide; inflammatory response; prostaglandin metabolic process; phospholipid metabolic process
Cellular component: extracellular vesicular exosome; synapse; cytoplasm; nucleus
Molecular function: ubiquitin binding; phospholipase A2 activator activity

References
PMID 14702039, PMID 15489334, PMID 19608861, PMID 15164053, PMID 17974005, PMID 23186163, PMID 21269460, PMID 10644453, PMID 10571045, PMID 9931468, PMID 18291623, PMID 27753622, PMID 19423704, PMID 19887378, PMID 28413018, PMID 28007986